Upregulation of SOCS-3 and PIAS-3 Impairs IL-12-Mediated Interferon-Gamma Response in CD56+ T Cells in HCV-Infected Heroin Users
Upregulation of SOCS-3 and PIAS-3 Impairs IL-12-Mediated Interferon-Gamma Response in CD56+ T Cells in HCV-Infected Heroin Users. Li Ye, et al. PLoS One. 2010;5(3):e9602. PMC2834757, Figure 9

Although heroin use or heroin use plus HCV infection has little impact on the gene expression of key elements (IL-12Rβ1, IL-12Rβ2, STAT-1, 3, 4, 5, JAK-2, TYK-2) in IL-12 pathway in CD56+ T cells. Heroin use or heroin use plus HCV infection induces the expression of SOCS-3 or PIAS-3, the key negative regulators of IL-12 pathway, resulting in the downregulation of IL-12-mediated IFN-γ production.

Candidate Homo sapiens genes, from OCR of the figure and alias matching: TYK2, JAK2, STAT1, STAT4, STAT3, PIAS3, IL12RB1, RB1
